Pathway figure: Enriched pathways in the relational database of metabolomics pathways (RaMP) at False Discovery Rate-adjusted p-value < 0
Paper: illinMetabolite profiling of the effect of prenatal stimuli across postnatal treatments in the liver. Bruce R. Southey, et al. Mol Cell Endocrinol. 2026 May;615(NA). PMC13292808, F1

Caption: Enriched pathways in the relational database of metabolomics pathways (RaMP) at False Discovery Rate-adjusted p-value < 0.1, with 4 or more metabolites presenting distress-by-sex effects (False Discovery Rate-adjusted p-value < 0.1), partitioned by under-abundance (red bottom-pointing arrow), over-abundance (green top-pointing), or not enriched (yellow side-pointing arrow) in fasting or immuno-stimulated postnatal treatment relative to saline by sex
